Increase, Oxidative Stress leads to Increase, DNA strand breaks
Key event relationship 2811, AOP-Wiki
Upstream event: Increase, Oxidative Stress
Downstream event: Increase, DNA strand breaks

Taxa (evidence): human (low), rat (low), rabbit (low), bovine (low), mouse (low)
Life stages: Adult (low), Not Otherwise Specified (low)
Sex: Unspecific (low), Male (low)

Part of:
- Deposition of energy leads to abnormal vascular remodeling (AOP 470)
- Deposition of energy leading to occurrence of cataracts (AOP 478)
- Deposition of Energy Leading to Learning and Memory Impairment (AOP 483)

Description:
Oxidative stress is an event that involves both a reduction in free radical scavengers and enzymes, and an increase in free radicals (Brennan et al., 2012). Oxidative stress needs to be maintained within an organism to avoid an excess of damage to biological structures, such as DNA. A redox homeostasis between the radicals and the scavengers is necessary. Between reactive oxygen species (ROS) and reactive nitrogen species (RNS), collectively known as RONS, ROS is particularly significant to oxidative damage and disease states. Radicals such as singlet oxygen and hydroxyl radical are highly unstable and will react with molecules near their generation point, while radicals such as H2O2 are more stable and membrane permeable, meaning they can travel further to find electrons (Spector, 1990). Since DNA is mainly found in nucleus, ROS needs to reach the nucleus to induce breaks. Hydroxyl radicals, in addition to being highly reactive, are capable of causing DNA damage (Halliwell et al., 2021; Engwa et al., 2020). The regulation of these radicals is achieved by the antioxidant defense response (ADR), which includes enzymatic and non-enzymatic processes. The ADR is recruited to manage RONS levels, with antioxidants such as superoxide dismutase (SOD) functioning as the first line of defense (Engwa et al., 2020). These antioxidants act as scavengers to oxidants, reacting with them before reaching other structures within the cell such as DNA strands (Cabrera et al., 2011; Engwa et al., 2020). The backbone of DNA can fragment upon sustained exposure to ROS (Uwineza et al., 2019; Cannan et al., 2016). Due to low oxidation potentials, adenine and guanine are the DNA bases more prone to oxidation, with oxidation potentials (normal hydrogen electrode) at pH 7 of 1.3 eV and 1.42 eV compared to the 1.6 eV and 1.7 eV of cytosine and thymine (Fong, 2016; Halliwell et al., 2021; Poetsch, 2020). In fact, certain radicals even target guanine in a selective fashion, including carbonate anion radical (CO3•-) and singlet oxygen (1O2) (Halliwell et al., 2021).

Evidence collection:
The strategy for collating the evidence to support the relationship is described in Kozbenko et al 2022. Briefly, a scoping review methodology was used to prioritize studies based on a population, exposure, outcome, endpoint statement.

Weight of evidence:
Overall Weight of Evidence: Moderate

Biological plausibility:
The biological plausibility of the relationship between increased oxidative stress leading to increased DNA double strand breaks (DSBs) is highly supported by the literature. Evidence was collected from studies conducted using in vitro lens epithelial cell models and derived from humans, bovine and germ line cells (Spector, 1990; Stohs, 1995; Aitken et al., 2001; Spector, 1995). As this evidence is derived from studies using a human cell model it limits the ability to compare between different taxonomies (Ahmadi et al., 2022; Cencer et al., 2018; Liu et al., 2013; Meng et al., 2021; Smith et al., 2015; Zhou et al., 2016). Other evidence comes from human-derived and rodent models of neuronal and endothelial cells (Cervelli et al., 2014; El-Missiry et al., 2018; Huang et al., 2021; Sakai et al., 2017; Ungvari et al., 2013; Zhang et al., 2017).
ROS that are generated specifically as a result of radiation are highly localized, increasing the likelihood of clustered regions of damage. Naturally generated ROS are more widespread and as a result less capable of generating clusters of damage. ROS will act on DNA bases to oxidize or delete them from the sequence, which create nicks on the strand (Cannan et al., 2016). This damage can occur to any DNA base but bases such as guanine and adenine are most vulnerable due to their low oxidation potentials (Fong, 2016). The mechanism through which the strand break occurs is a result of base excision repair (BER) happening at multiple sites that are too close together, resulting in the spontaneous conversion to DSBs prior to completion of repair. ROS damage to bases clustered together means that multiple sites of BER are happening very close together and while the strand may be able to support the damaged area for one repair, concurrent repairs make surrounding areas more fragile and the strand breaks at the nick sites are under added strain (Cannan et al., 2016). Endogenous damage to DNA as a result of radicals appears over time and mainly as isolated lesions, a pattern understood to be due to the diffusion of the radicals resulting in homogenous distribution patterns. This differs from the specific situations where radiation acts as the stressor to increase oxidative stress, as the radiation track will be highly localized and form radicals within that hit space. This leads to non-homologous lesions and clustered damage to the DNA (Ward et al., 1985).

Empirical evidence:
This relationship is well supported through empirical evidence from studies using stressors such as H2O2, photons, γ- and X-ray, which cause an increase in markers of oxidative stress such as ROS-generating enzymes (lactate dehydrogenase, LDH), and a decrease in free radical scavengers, resulting in DNA strand fragmentation. These studies include both in vivo and in vitro human lens epithelial cells (LECs), mouse, rat and rabbit models, including neuronal cells lines and endothelial cells (Ahmadi et al., 2022; Cencer et al., 2018; Cervelli et al., 2014; El-Missiry et al., 2018; Huang et al., 2021; Liu et al., 2013; Meng et al., 2021; Spector et al., 1997; Ungvari et al., 2013; Zhang et al., 2017; Zhou et al., 2016; Sakai et al., 2017).
Dose/Incidence Concordance 
There is high evidence to support a dose concordance between oxidative stress and DNA strand breaks. One in vitro study demonstrated that when ROS levels in LECs are 10% above control following 0.5 Gy gamma ray exposure, DNA strand breaks increased 15-20% above control (Ahmadi et al., 2021). Another study with ultraviolet (UV)B radiation demonstrated higher ROS levels after exposure to 0.14 J/cm2 on in vitro LECs as compared to a lower dose exposure (0.014 J/cm2) for the same time. This corresponded to DNA strand break levels also increasing following high dose rate exposure, but not with the low dose exposure (Cencer et al., 2018).
A 30 µM of H2O2 treatment of in vitro LECs is associated with a 1.4x increase in lactate dehydrogenase (LDH) and 55% more DNA strand breaks (Liu et al., 2013; Smith et al., 2015). Following exposure of in vitro LECs to 50 µM H2O2, increased ROS levels, 4x for LDH, and decreased antioxidant levels, 2x control for GSH-Px and SOD, are associated with a 3x increase in γ-H2AX, a marker of DNA strand breaks (Meng et al., 2021). SOD and GSH decreased by 2-fold following 100 µM H2O2 exposure on LECs with an in vitro model (Zhou et al., 2016). At 125 µM H2O2 intact DNA can be reduced to near 1% of pre-treatment levels for in vitro LECs (Spector et al., 1997). Following 400 µM H2O2 LDH increased to 1200% of control in neuroblastoma cells (Feng et al., 2016) and DNA strand breaks increased to over 150% of control in in vitro LECs (Li et al., 1998).
Exposure of in vitro mouse hippocampal neuronal cells (HT22 cell line) to 10 Gy of X-irradiation resulted in a 5x increase in ROS generation and 3x increase in γ-H2AX (Huang et al., 2021). Another study exposed the same cell line to 8 and 12 Gy of X-irradiation and found a ~2x increase in ROS at 8 Gy and a 4.4x and 3.2x increase in phosphorylation of ataxia telangiectasia mutated (ATM) and γ-H2AX, respectively, 30 minutes after 12 Gy (Zhang et al., 2017). A separate study exposed adult male rats to 4 Gy of γ-irradiation and found 2x increase in 4-hydroxy-2-nonenal (4-HNE) (lipid peroxidation marker) and 3x increase in protein carbonylation. Glutathione reductase decreased by approximately 5x, whereas glutathione and glutathione peroxidase levels decreased by approximately 3x each. Tail DNA %, tail length and tail moment (DNA strand break parameters) increased by approximately 2x, 3x and 6x, respectively (El-Missiry et al., 2018).
Endothelial cells exposed to irradiation also demonstrated the relation between oxidative stress and DNA strand breaks. Rat cerebromicrovascular endothelial cells (CMVECs) exposed to 8 Gy 137Cs gamma rays showed increased cellular peroxide production and mitochondrial oxidative stress. Tail DNA content indicating DNA damage was also increased from 0 to 45% (Ungvari et al., 2013). Human umbilical vein endothelial cells (HUVECs) were irradiated with single (0.125, 0.25, 0.5 Gy), or fractionated (2 × 0.125 Gy, 2 × 0.250 Gy) doses of X-rays. Intracellular ROS production increased in a dose-dependent manner following 0.125, 0.25, 0.5 Gy, and γ-H2AX foci positive cells were observed at all doses (Cervelli et al., 2014). Human aortic endothelial cells (HAECs) exposed to 100µM H2O2 showed 3.7-fold increase in intracellular ROS and a 3.4- and 4.7-fold increase in γ-H2AX and p-ATM, respectively (Sakai et al., 2017).
Time Concordance
There is low evidence to support a time concordance between oxidative stress to strand breaks on DNA. Non-protein-thiol levels, an antioxidant, in in vitro LECs decreased to near zero by 30 minutes post-exposure to 300 µM H2O2, before recovering to 70% of control by 120 minutes. At 60 minutes post-exposure to 125 µM H2O2 there was a start to a divergence from control level DNA fragmentation, one that increased logarithmically, with the treated group having a 14~18% reduction in intact DNA by 9 h post-exposure (Yang et al., 1998). Time response information is difficult to monitor for DNA strand breaks because repair will occur, reducing the number of breaks over time. At 0 minutes post in vitro exposure to 40 µM H2O2 LECs had ~145% of control level DNA strand breaks but that number dropped to ~105% by 30 minutes post-exposure (Li et al., 1998).
Essentiality 
Oxidative stress has been found to increase levels of DNA strand breaks above background levels (Li et al., 1998; Liu et al., 2013; Cencer et al., 2018; Ahmadi et al., 2022; El-Missiry et al., 2018; Huang et al., 2021; Cervelli et al., 2017; Sakai et al., 2017). It has been shown that inhibition of oxidative stress leads to a reduction in DNA strand breaks. Sulforaphane (SFN) is an isothiocyanate, which provides chemical protection against ROS by activating the release of enzymatic scavengers. When SFN was added to in vitro LECs exposed to 30 µM H2O2, LDH decreased to near unexposed cell levels from the 1.4x control level without SFN. This LDH drop was associated with reducing the levels of DNA strand breaks induced by oxidative stress almost 3-fold as compared to cells without SFN (Liu et al., 2013). In another study, intact DNA levels were returned to control when treated with µPx-11 (peroxidase that breaks down H2O2), following exposure to 125 µM H2O2. This was a near 100% recovery compared to the drop seen in LECs that did not contain µPx-11 (Spector et al., 1997).
Within the brain of Wistar rats, epigallocatechin-3-gallate (EGCG) ameliorated radiation-induced increases in lipid peroxidation and protein carbonylation, as well as decreases in glutathione (GSH), glutathione peroxidase (GPx) and glutathione reductase (GR) and reverted the levels back to those similar to controls. DNA strand break parameters also returned to those similar to controls after treatment with EGCG (El-Missiry et al., 2018). Similar effects were also shown in another study using treatment mesenchymal stem cell-conditioned medium in mouse hippocampal cells exposed to 10 Gy of X-irradiation (Huang et al., 2021).
HUVECs pretreated with the antioxidant mixture RiduROS blunted ROS generation in a concentration-dependent manner by 65% ± 5.6% and 98% ± 2%, at 0.1 and 1 μg/mL, respectively, compared with cells irradiated without pretreatment. Low-dose irradiation also increased DSB-induced γ-H2AX foci compared with control cells and 24 h of RiduROS pretreatment reduced the γ-H2AX foci number by 41% (Cervelli et al., 2017). Additionally, HAECs treated with eicosapentaenoic acid (EPA) and docosahexaenoic acid (DHA) found significantly reduced intracellular ROS at 100µM, as well as reduced γ-H2AX foci formation by 47% and 48% following EPA and DHA treatment respectively. (Sakai et al., 2017).

Uncertainties and inconsistencies:
N/A.

Known modulating factors:
There is limited evidence demonstrating this relationship across different life stages/ages or sexes (Cencer et al., 2018; Li et al., 1998).
Modulating Factors | MF Details | Effects on the KER | References
Age | Reduced antioxidant capacities have been linked to aged lenses (in humans >30 years old). The development of a chemical barrier between the cortex and the nucleus is partially responsible, as it prevents GSH from protecting aged lens cells from ROS. | Prevention of RONS-mediated damage is primarily achieved by antioxidants, so a lowered capacity would likely lead to reduced damage mitigation abilities. 78% of lens over 30 had a low level of GSH in the center compared to 14% of lens under 30. Lens epithelial cells have an associated 3-fold increase in γ-H2AX (marker of DNA damage) when GSH-PX decreases by 2-fold. | Taylor & Davies, 1987; Cabrera & Chihuailaf, 2011; Quinlan & Hogg, 2018; Sweeney & Truscott, 1998; Meng & Fang, 2021
Free radical scavengers | ROS-scavengers are essential components of the body’s natural defense against oxidative damage. Increased ROS production leads to increased incidence of electron donation by scavengers, thus reducing the overall level of free radical scavengers available to deal with ROS. | Isothiocyanates, such as sulforaphane (SFN), activate the release of more enzymatic scavengers. When SFN was added to in vitro LECs, LDH decreased to near unexposed cell levels and was associated with 3.3x less DNA strand breaks compared to the non-SFN cells following stressor exposure. Epigallocatechin-3-gallate (EGCG) also has antioxidant properties and was shown to alleviate radiation-induced increases in oxidative stress and DNA strand breaks within rat hippocampi. | Taylor et al., 1987; Cabrera et al., 2011; Liu et al., 2013; El-Missiry et al., 2018
Media | Mesenchymal stem cell-conditioned medium (MSC-CM), which has self-renewal, differential and proliferation capacities. | MSC-CM treatment has also been shown to improve ROS levels and decrease radiation-induced DNA strand breaks within mouse hippocampal neuronal cells. | Huang et al., 2021

Quantitative understanding:
The following tables provide representative examples of the relationship, unless otherwise indicated, all data is significantly significant.
Dose Concordance
Reference | Experiment Description | Result
Cencer et al., 2018 | In vitro, human LECs exposed to UVB and tested for 120 min post exposure with fluorescent probes to detect ROS production and mitochondrial superoxide, and tetramethylrhodamine-dUTP (TMR) red assay to detect strand breaks. | Both ROS and DNA strand breaks were increased by both 0.014 J/cm2 and 0.14 J/cm2 UVB radiation. At 0.014 J/cm2, cellular ROS increased a maximum of 15 fluorescence units above the control at 5 min post-UVB, while DNA strand breaks increased about 115 fluorescence units above the control at this time. At 0.14 J/cm2, cellular ROS increased a maximum of about 35 fluorescence units above the control at 90 min post-UVB, while mitochondrial superoxide increased about 30 fluorescence units above the control and DNA strand breaks increased about 125 fluorescence units above the control at this time.
Ahmadi et al., 2021 | In vitro, human LECs exposed to 0.065-0.3 Gy/min gamma radiation, with dihydroethdium (DHE) fluorescent probes to measure ROS levels and comet assay to measure strand breaks. | Human LECs exposed in vitro to 0.1 - 0.5 Gy gamma rays showed a gradual increase in ROS levels and a corresponding gradual increase in DNA in the tail from the comet assay (indicative of increased DNA strand breaks) with the maximum dose displaying a 10% increase in ROS levels and a 17% increase in DNA strand damage.
Li et al., 1998 | In vitro, bovine LECs were exposed to 40 and 400 µM H2O2 with an alkaline unwinding assay to determine strand break levels. | Immediately after LECs were exposed to 40 µM and 400 µM H2O2, there were ~145% and ~150% DNA strand breaks compared to the unexposed control level, respectively. The amounts of DNA strand breaks in cells exposed to both concentrations were reduced to ~105% of the unexposed control level after 30 min. After 400 µM H2O2, oxidative stress as measured by LDH was 1200% of control in neuroblastoma cells.
Spector et al., 1997 | In vitro, rat LECs exposed to 100 and 125 µM H2O2 with alkaline elution assay to determine single strand break level. | Exposure to 125 µM of H2O2 to lens epithelial cells resulted in reduction of intact DNA to near 1% by 9 hr post-exposure. Exposure to 100 µM H2O2 reduced SOD and GSH levels by 2-fold.
El-Missiry et al., 2018 | In vivo, albino Wistar rats were exposed to 4 Gy of γ radiation (137Cs source) at 0.695 rad/s. Kits were used to measure 4-HNE (secondary product of lipid peroxidation) and protein carbonyl group levels as markers of oxidative stress. Antioxidants including GSH, GPx and GR were also assessed. The comet assay was used to analyze DNA strand breaks by visualizing DNA tail %, tail length and tail moment. | 4-HNE and protein carbonyl levels increased by approximately 2- and 3-fold after radiation exposure. GSH and GPx levels decreased by approximately 3-fold each, whereas GR levels decreased by approximately 5-fold. Tail DNA %, tail length and tail moment increased by approximately 2-, 3- and 6-fold after exposure to 4 Gy.
Ungvari et al., 2013 | In vitro. CMVECs and rat hippocampal neurons were irradiated with 2-8 Gy 137Cs gamma rays. 5(and 6)-chloromethyl-2′,7′-dichlorodihydrofluorescein diacetate acetyl ester (CM-H2DCFDA) staining, and flow cytometry were used to measure ROS production. DNA damage was quantified by measuring the tail DNA content (as a percentage of total DNA) using the Comet Assay-IV software. | Day 1 post-irradiation showed increased cellular peroxide production and increased mitochondrial oxidative stress in CMVECs in a dose-dependent manner, increasing a maximum of ~3-fold at 8 Gy. Tail DNA content also increased in a dose-dependent manner with an approximate increase from 0 to 45% at 8 Gy.
Huang et al., 2021 | In vitro, HT22 cells (mouse hippocampal neuronal cell line) were exposed to 10 Gy of X-irradiation at 6 Gy/min. ROS levels were measured using H2-DCFDA staining and fluorescence microscope analysis, whereas western blotting was used to detect γ-H2AX. | At 10 Gy, intracellular ROS generation increased by 5-fold and γ-H2AX increased by 3-fold.
Zhang et al., 2017 | In vitro. HT22 cells were exposed to 8 and 12 Gy X-rays. Relative intracellular ROS levels were determined by DCFDA. p-ATM, γ-H2AX were measured with Western blot. | Following 8 Gy irradiation, intracellular ROS levels increased ~1.8-fold. Phosphorylation of ATM and γ-H2AX were increased 4.4-fold and 3.2-fold, respectively, 30 min after 12 Gy.
Cervelli et al., 2014 | In vitro. HUVECs were irradiated with single doses (0.125, 0.25, 0.5 Gy), or fractionated doses (2 × 0.125 Gy, 2 × 0.250 Gy) of X-rays. Intracellular ROS generation was measured with a fluorescent dye, C-DCFDA, using a spectrofluorometer. Immunofluorescence microscopy was used to measure γ-H2AX foci. | Intracellular ROS production was significantly increased in a dose-dependent manner (1.6-, 2- and 2.8-fold at 0.125, 0.25, 0.5 Gy, respectively). When HUVECs were exposed to fractionated doses, no increase in ROS generation was observed, compared with respective single doses. 24h post-irradiation the percentage of foci-positive cells exposed to 0.125 Gy, 2 × 0.125 Gy, 0.250 Gy, 2 × 0.250 Gy and 0.5 Gy, was 1.68, 1.48, 3.53, 2.59, 8.74-fold over the control, respectively.
Sakai et al., 2017 | In vitro. HAECs were exposed to 100uM H2O2. Intracellular ROS was measured by CM-H2DCFDA. DNA DSBs were detected by immunofluorescent analysis with γ-H2AX as a marker. | Intracellular ROS increased by ~3.7-fold p-ATM increased by ~4.7-fold. γ-H2AX increased by ~3.4-fold.
Incidence Concordance
Reference | Experiment Description | Result
Meng et al., 2021 | In vitro, human LECs exposed to 50 µM H2O2 with DCFH-DA fluorescent probe to detect ROS levels and immunofluorescence and western blot assay to detect γ-H2AX. | 50 µM H2O2 exposure to lens epithelial cells increased oxidative stress, with ROS measured by LDH, by 4-fold and decreased the level of antioxidants by 2-fold as measured by SOD and GSH-PX. This resulted in 3-fold increase in γ-H2AX.
Smith et al., 2015 | In vitro, human LECs exposed to 30 µM H2O2 with alkaline comet assay to determine amount of strand breaks. | Treatment of lens epithelial cells to 30 µM H2O2 induced DNA strand breaks by 55% at 0.5 hr after exposure and increased the level of LDH by ~1.4 fold at 24 hr post-exposure.
Liu et al. 2013 | In vitro, human LECs exposed to 30 µM H2O2 with alkaline comet assay determination of strand breaks. | LDH increased by ~1.4 fold at 24 hr post-exposure, with a 5x increase from control levels in DNA strand breaks.
Time Concordance
Reference | Experiment Description | Result
Yang et al., 1998 | In vitro, rabbit LECs exposed to H2O2 with TCA addition and thiol assay to determine non-protein thiol (NP-SH) level and alkaline elusion assay to determine strand breaks. | In rabbit LECs exposed in vitro to 125 µM H2O2, non-protein thiol levels decreased to <5% control (indicates oxidative stress) 30 min post-irradiation, and % DNA retained using alkaline elution decreased by 1.6 log (indicates increased DNA fragmentation) within the next 8.5 h.

Feedback loops:
Not identified.

Taxonomic applicability:
This KER is plausible in all life stages, sexes, and organisms with DNA. The evidence is from human, rodent, rabbit and bovine in vitro studies that do not specify the sex, as well as an adult rat in vivo study.

References:
Ahmadi, M. et al. (2021), “Early Responses to Low-Dose Ionizing Radiation in Cellular Lens Epithelial Models”, Radiation Research, Vol.197, Radiation Research Society, Indianapolis, https://doi.org/10.1667/RADE-20-00284.1. 
Aitken, R.J. and C. Krausz. (2001), “Oxidative stress, DNA damage and the Y chromosome”, Reproduction, Vol.122/2001, Bioscientifica, Bristol, https://doi.org/10.1530/rep.0.1220497. 
Annesley, S.J. and P.R. Fisher. (2019), “Mitochondria in Health and Disease”, Cells, Vol.8/7, MDPI, Basel, https://doi.org/10.3390/cells8070680. 
Brennan, L., R. McGreal and M. Kantorow. (2012), “Oxidative stress defense and repair systems of the ocular lens”, Frontiers in Bioscience – Elite, Vol.4/E(1), Frontiers in Bioscience, Singapore, https://doi.org/10.2741/365. 
Britton, S. et al. (2020), “ATM antagonizes NHEJ proteins assembly and DNA-ends synapsis at single-ended DNA double strand breaks”, Nucleic Acids Research, Vol.48/17, Oxford University Press, Oxford, https://doi.org/10.1093/nar/gkaa723. 
Cabrera, M. and R. Chihuailaf. (2011), “Antioxidants and the integrity of ocular tissues”, Veterinary Medicine International, Vol.2011, Hindawi Limited, London, https://doi.org/10.4061/2011/905153. 
Cannan, W. and D. Pederson. (2016), “Mechanisms and consequences of double-strand DNA break formation in chromatin”, Journal of Cell Physiology, Vol.231/1, Wiley, Hoboken, https://doi.org/10.1002/jcp.25048. 
Cencer, C. et al. (2018), “PARP-1/PAR Activity in Cultured Human Lens Epithelial Cells Exposed to Two Levels of UVB Light”, Photochemistry and Photobiology, Vol.94/1, Wiley-Blackwell, Hoboken, https://doi.org/10.1111/php.12814. 
Cervelli, T.et al. (2014), “Effects of single and fractionated low-dose irradiation on vascular endothelial cells”, Atherosclerosis, Vol.235/2, Elsevier, Amsterdam, https://doi.org/10.1016/j.atherosclerosis.2014.05.932.
Cervelli, T. et al. (2017), “A New Natural Antioxidant Mixture Protects against Oxidative and DNA Damage in Endothelial Cell Exposed to Low-Dose Irradiation”, Oxidative medicine and cellular longevity, Vol. 2017, Hindawi, London, https://doi.org/10.1155/2017/9085947.
Climent, M. et al. (2020), “MicroRNA and ROS Crosstalk in Cardiac and Pulmonary Diseases”, International Journal of Molecular Science, Vol.21/12, MDPI, Basel, https://doi.org/10.3390/ijms21124370. 
Dahm-Daphie, J., C. Sass, and W. Alberti. (2000), “Comparison of biological effects of DNA damage induced by ionizing radiation and hydrogen peroxide in CHO cells”, International Journal Radiation Biology, Vol.76/1, Informa, London, https://doi.org/10.1080/095530000139023. 
El-Missiry, M. A. et al. (2018), "Neuroprotective effect of epigallocatechin-3-gallate (EGCG) on radiation-induced damage and apoptosis in the rat hippocampus", International Journal of Radiation Biology, Vol. 94/9, https://doi.org/10.1080/09553002.2018.1492755.
Engwa, G.A., F.N. Nweke and B.N. Nkeh-Chungag. (2020), “Free Radicals, Oxidative Stress-Related Diseases and Antioxidant Supplementation”, Alternative therapies in health and medicine, Vol.28/1, InnoVision Health Media, Eagan, pp.114-128. 
Feng, C. et al. (2016), “Lycopene protects human SH-SY5Y neuroblastoma cells against hydrogen peroxide-induced death via inhibition of oxidative stress and mitochondria-associated apoptotic pathways”, Molecular Medicine Reports, Vol.13/5, Spandidos Publications, Athens, https://doi.org/10.3892/mmr.2016.5056. 
Fong, C.W. (2016), “Platinum anti-cancer drugs: Free radical mechanism of Pt-DNA adduct formation and anti-neoplastic effect”, Free Radical Biology and Medicine, Vol.95/June 2016, Elsevier, Amsterdam, https://doi.org/10.1016/j.freeradbiomed.2016.03.006. 
Halliwell, B. et al. (2021), “Hydroxyl radical is a significant player in oxidative DNA damage in vivo”, Chemical Society Reviews, Vol.50, Royal Society of Chemistry, London, https://doi.org/10.1039/d1cs00044f. 
Huang, Y. et al. (2021), "Mesenchymal Stem Cell-Conditioned Medium Protects Hippocampal Neurons From Radiation Damage by Suppressing Oxidative Stress and Apoptosis", Dose-Response, Vol. 19/1, https://doi.org/10.1177/1559325820984944.
Kay, J. et al. (2019), “Inflammation-induced DNA damage, mutations and cancer”, DNA Repair, Vol.83, Elsevier, Amsterdam, https://doi.org/10.1016/j.dnarep.2019.102673. 
Jeggo, P.A., V. Geuting and M. Löbrich. (2011), “The role of homologous recombination in radiation-induced double-strand break repair”, Radiotherapy and Oncology, Vol.101/1, Elsevier, Amsterdam, https://doi.org/10.1016/j.radonc.2011.06.019. 
Kurutas E. B. (2016), “The importance of antioxidants which play the role in cellular response against oxidative/nitrosative stress: current state”, Nutrition journal, Vol.15/1, Biomed Central, London, https://doi.org/10.1186/s12937-016-0186-5. 
Kruk, J., K. Kubasik-Kladna and H. Aboul-Enein. (2016), “The Role Oxidative Stress in the Pathogenesis of Eye Diseases: Current Status and a Dual Role of Physical Activity”, Mini-Review in Medicinal Chemistry, Vol.16/3, Bentham Science Publishers, Sharjah, https://doi.org/10.2174/1389557516666151120114605. 
Li, Y. et al. (1998), “Response of lens epithelial cells to hydrogen peroxide stress and the protective effect of caloric restriction”, Experimental Cell Research, Vol.239/2, Elsevier, Amsterdam, https://doi.org/10.1006/excr.1997.3870. 
Liu, H. et al. (2013), “Sulforaphane can protect lens cells against oxidative stress: Implications for cataract prevention”, Investigative Ophthalmology and Visual Science, Vol.54/8, Association for Research in Vision and Ophthalmology, Rockville, https://doi.org/10.1167/iovs.13-11664. 
Meng, K. and C. Fang. (2021), “Knockdown of Tripartite motif-containing 22 (TRIM22) relieved the apoptosis of lens epithelial cells by suppressing the expression of TNF receptor-associated factor 6 (TRAF6)”, Bioengineered, Vol.12/1, Taylor & Francis, Oxfordshire, https://doi.org/10.1080/21655979.2021.1980645. 
Nishida, M. et al. (2005), “Ga12/13- and Reactive Oxygen Species-dependent Activation of c-Jun NH2-terminal Kinase and p38 Mitogen-activated Protein Kinase by Angiotensin Receptor Stimulation in Rat Neonatal Cardiomyocytes”, Journal of Biological Chemistry, Vol.280/18, American Society for Biochemistry and Molecular Biology, Rockville, https://doi.org/10.1074/jbc.M409710200. 
Poetsch, A.R. (2020), “The genomics of oxidative DNA damage, repair, and resulting mutagenesis”, Computational and Structural Biotechnology Journal, Vol.18, Elsevier, Amsterdam, https://doi.org/10.1016/j.csbj.2019.12.013. 
Quinlan, R.A., and P.J. Hogg. (2018), “γ-Crystallin redox–detox in the lens”, Journal of Biological Chemistry, Vol.293/46, American Society for Biochemistry and Molecular Biology, Rockville, https://doi.org/10.1074/jbc.H118.006240.
Sakai, C. et al. (2017), “Fish oil omega-3 polyunsaturated fatty acids attenuate oxidative stress-induced DNA damage in vascular endothelial cells”, PloS one, Vol.12/11, https://doi.org/10.1371/journal.pone.0187934.
Scully, R. and A. Xie. (2013), “Double strand break repair functions of histone H2AX”, Mutation Research, Vol.750/1-2, Elsevier, Amsterdam, https://doi.org/10.1016/j.mrfmmm.2013.07.007. 
Smith, A. et al. (2015), “Ku80 counters oxidative stress-induced DNA damage and cataract formation in the human lens”, Investigative Ophthalmology and Visual Science, Vol.56/13, Association for Research in Vision and Ophthalmology, Rockville, https://doi.org/10.1167/iovs.15-18309. 
Spector, A. et al. (1997), “Microperoxidases catalytically degrade reactive oxygen species and may be anti-cataract agents”, Experimental Eye Research, Vol.65/4, Academic Press Inc, Cambridge, https://doi.org/10.1006/exer.1997.0336. 
Spector, A. et al. (1996), “Variation in cellular glutathione peroxidase activity in lens epithelial cells, transgenics and knockouts does not significantly change the response to H2O2 stress”, Experimental Eye Research, Vol.62/5, Academic Press Inc, Cambridge, https://doi.org/10.1006/exer.1996.0063. 
Spector, A. (1995), “Oxidative stress‐induced cataract: mechanism of action”, The FASEB Journal, Vol.9/12, Federation of American Societies for Experimental Biology, Bethesda, https://doi.org/10.1096/fasebj.9.12.7672510. 
Spector, A. (1990), “Oxidation and Aspects of Ocular Pathology”, CLAO Journal, Vol.16/1, Lippincott, Williams and Wilkins Ltd, Philadelphia, S8-S10. 
Stohs, S. (1995), “The role of free radicals in toxicity and disease”, Journal of Basic Clinical Physiology and Pharmacology, Vol.6/3-4, Walter de Gruyter GmbH, Berlin, https://doi.org/10.1515/jbcpp.1995.6.3-4.205. 
Sweeney, M.H.J. and R.J.W. Truscott. (1998), “An Impediment to Glutathione Diffusion in Older Normal Human Lenses: a Possible Precondition for Nuclear Cataract”, Experimental Eye Research, Vol.67, Academic Press Inc, Cambridge, https://doi.org/10.1006/exer.1998.0549.
Taylor, A. and K. J. A. Davies (1987), “Protein oxidation and loss of protease activity may lead to cataract formation in the aged lens”, Free Radical Biology & Medicine, Vol. 3, Pergamon Journals Ltd, United States of America, pp. 371-377
Ungvari, Z. et al. (2013), "Ionizing Radiation Promotes the Acquisition of a Senescence-Associated Secretory Phenotype and Impairs Angiogenic Capacity in Cerebromicrovascular Endothelial Cells: Role of Increased DNA Damage and Decreased DNA Repair Capacity in Microvascular Radiosens", The Journals of Gerontology Series A: Biological Sciences and Medical Sciences, Vol. 68/12, https://doi.org/10.1093/gerona/glt057.
Uwineza, A. et al. (2019), “Cataractogenic load – A concept to study the contribution of ionizing radiation to accelerated aging in the eye lens”, Mutation Research - Reviews in Mutation Research, Vol.779, Elsevier, Amsterdam, https://doi.org/10.1016/j.mrrev.2019.02.004. 
Ward, J.F., W.F. Blakely & E.I. Joner. (1985), “Mammalian Cells Are Not Killed by DNA Single-Strand Breaks Caused by Hydroxyl Radicals from Hydrogen Peroxide”, Radiation Research, Vol.103/3, Radiation Research Society, Indianapolis, hptts://doi.org/10.2307/3576760. 
Wu, H. et al. (2021), “Lactate dehydrogenases amplify reactive oxygen species in cancer cells in response to oxidative stimuli”, Signal Transduction and Targeted Therapy, Vol.6/1, Nature Portfolio, Berlin, https://doi.org/10.1038/s41392-021-00595-3. 
Yang, Y. et al. (1998), “The effect of catalase amplification on immortal lens epithelial cell lines”, Experimental Eye Research, Vol.67/6, Academic Press Inc, Cambridge, https://doi.org/10.1006/exer.1998.0560. 
Yuan, J., R. Adamski and J. Chen. (2010), “Focus on histone variant H2AX: To be or not to be”, FEBS Letters, Vol.584/17, Wiley, Hoboken, https://doi.org/10.1016/j.febslet.2010.05.021. 
Zhang, L. et al. (2017), "The inhibitory effect of minocycline on radiation-induced neuronal apoptosis via AMPKα1 signaling-mediated autophagy", Scientific Reports, Vol. 7/1, https://doi.org/10.1038/s41598-017-16693-8.
Zhou, Y. et al. (2016), “Protective Effect of Rutin Against H2O2-Induced Oxidative Stress and Apoptosis in Human Lens Epithelial Cells”, Current Eye Research, Vol.41/7, Taylor & Francis, Oxfordshire, https://doi.org/10.3109/02713683.2015.1082186.